Pathway figure: Models for the interactions between tumor cells and the tumor microenvironment in the brain
Paper: Molecular and cellular mechanisms underlying brain metastasis of breast cancer. Mari Hosonaga, et al. Cancer Metastasis Rev. 2020;39(3):711-720. PMC7497304, F1
Automatic matches of the figure's words to Homo sapiens gene names (unchecked): STAT3, TNF, CCR2, PTEN, CCL2, CSF1, CTLA4

Caption: Models for the interactions between tumor cells and the tumor microenvironment in the brain. a The STAT3 and NF-κB signaling pathways play key roles in tumor-associated astrocytes in brain metastases. (a) Reactive astrocytes show phosphorylation of STAT3 and expression of PD-L1, which may contribute to the suppression of CD8+ T cell function []. (b) Reactive astrocytes positive for STAT3 activation increase the number of CD74+ microglia-macrophages in brain metastases through production of the CD74 ligand MIF and consequent activation of the MIF-CD74 axis []. (c) The NF-κB pathway is activated in CD74+ microglia-macrophages []. (d) Cross talk between microglia-macrophages and astrocytes contributes to establishment of an immunosuppressive environment in primary brain tumors []. (e) Cancer cells transfer cGAMP to astrocytes through Cx43-PCDH7 gap junctions, resulting in activation of the cGAS-STING pathway in the latter cells []. (f, g) Production of IFN-α and TNF-α by astrocytes induces activation of STAT1 and NF-κB pathways in cancer cells and thereby supports brain metastasis []. b. The PI3K-Akt signaling pathway plays a key role in brain metastases of breast cancer cells. (h) PI3K activation up-regulates PD-L1 and CTLA4 expression in cancer cells []. (i) Cross talk between cancer cells and macrophages results in activation of PI3K and CSF1-CSF1R signaling in macrophages []. (j) PI3Kγ signaling in macrophages inhibits NF-κB activation and promotes immune suppression in head and neck cancer []. (k) Loss of PTEN expression in cancer cells is induced epigenetically by exosomal miRNAs released from astrocytes []. (l, m) PTEN loss results in increased expression of the chemokine CCL2 and activation of NF-κB signaling in cancer cells as well as in the consequent CCR2-dependent recruitment of macrophages []
